Type: antibody, approved drug

Targets:
- CGRP receptor [CALCRL|RAMP1] (antagonist; pKB 8.3-9.1; human; PMID 37580864)
- CGRP receptor [CALCRL|RAMP1] (antibody, antagonist, selective; pKi 10.7; human; PMID 26559125)

Ligand: erenumab